4,9-dimethyldodeca-2,4,6,8,10-pentaene-1,12-dial (cpd24753) in ModelSEED biochemistry

formula C14H16O2, charge 0, mass 216.0; SMILES CC(/C=C/C=O)=C\C=C\C=C(C)\C=C\C=O; InChIKey QXJSYJRWEUENRT-PSAUJTBTSA-N

Synonyms: (2E,4E,6E,8E,10E)-4,9-dimethyldodeca-2,4,6,8,10-pentaenedial; 4,9-dimethyldodeca-2,4,6,8,10-pentaenedial

MetaCyc CPD-7202; ChEBI 53171

Formed in:
- 2 O2 + Lycopene => 2 pseudoionone + 4,9-dimethyldodeca-2,4,6,8,10-pentaene-1,12-dial (rxn22863)
- 2 O2 + beta-Carotene => 2 beta-Ionone + 4,9-dimethyldodeca-2,4,6,8,10-pentaene-1,12-dial (rxn24496, EC 1.14.99.-)
- 2 O2 + Lutein => 3-hydroxy-9-apo-delta-caroten-9-one + 3-hydroxy-9-apo-beta-caroten-9-one + 4,9-dimethyldodeca-2,4,6,8,10-pentaene-1,12-dial (rxn24497, EC 1.14.99.-)
- 2 O2 + Zeaxanthin => 2 3-hydroxy-9-apo-beta-caroten-9-one + 4,9-dimethyldodeca-2,4,6,8,10-pentaene-1,12-dial (rxn24498, EC 1.14.99.-)
- 2 O2 + Violaxanthin => 4,9-dimethyldodeca-2,4,6,8,10-pentaene-1,12-dial + 2 5,6-epoxy-3-hydroxy-9-apo-beta-caroten-9-one (rxn24499, EC 1.14.99.-)
- O2 + 5,6-epoxy-3-hydroxy-12'-apo-beta-caroten-12'-al => 4,9-dimethyldodeca-2,4,6,8,10-pentaene-1,12-dial + 5,6-epoxy-3-hydroxy-9-apo-beta-caroten-9-one (rxn24501, EC 1.14.99.-)
- O2 + 3,5-dihydroxy-6,7-didehydro-12'-apo-beta-caroten-12'-al => (3S,5R,6R)-3,5-dihydroxy-6,7-didehydro-5,6-dihydro-9-apo-beta-caroten-9-one + 4,9-dimethyldodeca-2,4,6,8,10-pentaene-1,12-dial (rxn24504, EC 1.14.99.-)
- NADPH + 3-hydroxy myristic acid => H2O + NADP + 10 H+ + 4,9-dimethyldodeca-2,4,6,8,10-pentaene-1,12-dial (rxn36477, EC 1.2.1.5)
- NADH + 3-hydroxy myristic acid => H2O + NAD + 10 H+ + 4,9-dimethyldodeca-2,4,6,8,10-pentaene-1,12-dial (rxn36478, EC 1.2.1.5)
- NADPH + 2S-Hydroxytetradecanoate => H2O + NADP + 10 H+ + 4,9-dimethyldodeca-2,4,6,8,10-pentaene-1,12-dial (rxn36508, EC 1.2.1.5)
- NADH + 2S-Hydroxytetradecanoate => H2O + NAD + 10 H+ + 4,9-dimethyldodeca-2,4,6,8,10-pentaene-1,12-dial (rxn36509, EC 1.2.1.5)
- O2 + beta-apo-10'-carotenal => beta-Ionone + 4,9-dimethyldodeca-2,4,6,8,10-pentaene-1,12-dial (rxn43144)
- O2 + (3R)-3-hydroxy-10'-apo-beta-carotenal => 3-hydroxy-9-apo-beta-caroten-9-one + 4,9-dimethyldodeca-2,4,6,8,10-pentaene-1,12-dial (rxn56523)
- O2 + (3R,6R)-3-hydroxy-10'-apo-alpha-carotenal => 4,9-dimethyldodeca-2,4,6,8,10-pentaene-1,12-dial + (3R,6R)-hydroxy-alpha-ionone (rxn56526)